Flavonoid Degradation (MetaCyc pathway class)

ModelSEED biochemistry holds 16 reactions in this class.

Broader classes: Secondary Metabolite Degradation; Degradation/Utilization/Assimilation

Pathways whose reactions all fall in this class (5):
- daidzin and daidzein degradation (5 reactions)
- luteolin triglucuronide degradation (4 reactions)
- quercetin glucoside degradation (Allium) (2 reactions)
- rutin degradation (3 reactions)
- rutin degradation (plants) (3 reactions)